Resveratrol (part 36 of 38)
Homo sapiens, Comparative Toxicogenomics Database, MeSH D000077185

- TNFSF10 protein promotes the reaction [Resveratrol results in increased positive regulation of apoptotic process], in Myeloid Progenitor Cells, Cell Line, Tumor (PMID 22406996)
- VEGFB protein affects the reaction [Resveratrol affects positive regulation of apoptotic process], in Pancreas, Cell Line, Tumor (PMID 24604347)
- ZBTB7A protein inhibits the reaction [Resveratrol results in increased positive regulation of apoptotic process], in Neural Stem Cells, Cell Line, Tumor (PMID 25875864)
- Resveratrol inhibits the reaction [Niacinamide affects positive regulation of apoptotic signaling pathway], in Mesenchymal Stem Cells, Cells, Cultured (PMID 24962570)
- Resveratrol results in increased positive regulation of autophagic cell death, in Ovary, Cell Line, Tumor (PMID 17825886)
- 3-methyladenine inhibits the reaction [Resveratrol results in increased positive regulation of autophagosome assembly], in Hep G2 Cells (PMID 25943029)
- 6-chloro-2,3,4,9-tetrahydro-1H-carbazole-1-carboxamide inhibits the reaction [Resveratrol results in increased positive regulation of autophagosome assembly], in Hep G2 Cells (PMID 25943029)
- Adenylyl Cyclase Inhibitors inhibits the reaction [Resveratrol results in increased positive regulation of autophagosome assembly], in Hep G2 Cells (PMID 25943029)
- ATG5 protein promotes the reaction [Resveratrol results in increased positive regulation of autophagosome assembly], in Hep G2 Cells (PMID 25943029)
- BECN1 protein promotes the reaction [Resveratrol results in increased positive regulation of autophagosome assembly], in Hep G2 Cells (PMID 25943029)
- [Doxorubicin co-treated with Resveratrol] results in decreased positive regulation of autophagosome assembly, in Mammary Glands, Human, Cell Line, Tumor (PMID 26969377)
- PRKACA protein promotes the reaction [Resveratrol results in increased positive regulation of autophagosome assembly], in Hep G2 Cells (PMID 25943029)
- Resveratrol affects positive regulation of autophagosome assembly, in Intestinal Mucosa, Cell Line, Tumor (PMID 26223300)
- Resveratrol promotes the reaction [Arsenic Trioxide results in increased positive regulation of autophagosome assembly], in Myeloid Progenitor Cells, Cell Line, Tumor (PMID 25144547)
- Resveratrol results in increased positive regulation of autophagosome assembly, in Myeloid Progenitor Cells, Cell Line, Tumor (PMID 25144547)
- Resveratrol results in increased positive regulation of autophagosome assembly, in Hep G2 Cells (PMID 25943029)
- SIRT1 protein promotes the reaction [Resveratrol results in increased positive regulation of autophagosome assembly], in Hep G2 Cells (PMID 25943029)
- 3-methyladenine inhibits the reaction [Resveratrol affects positive regulation of autophagy], in Human Umbilical Vein Endothelial Cells (PMID 23358928)
- 6-chloro-2,3,4,9-tetrahydro-1H-carbazole-1-carboxamide inhibits the reaction [Resveratrol affects positive regulation of autophagy], in Human Umbilical Vein Endothelial Cells (PMID 23358928)
- Resveratrol affects positive regulation of autophagy, in T-Lymphocytes, Cell Line, Tumor (PMID 24331535)
- Resveratrol affects positive regulation of autophagy, in Granulosa Cells, Cells, Cultured (PMID 24170104)
- Resveratrol affects positive regulation of autophagy, in Human Umbilical Vein Endothelial Cells (PMID 23358928)
- Resveratrol inhibits the reaction [Particulate Matter results in increased positive regulation of autophagy], in Bronchi, Epithelial Cells, Cell Line (PMID 29781141)
- [Resveratrol results in increased activity of DAPK1 protein] which affects positive regulation of autophagy, in Skin, Fibroblasts, Cells, Cultured (PMID 23800064)
- 2,5-di-tert-butylhydroquinone inhibits the reaction [Resveratrol affects positive regulation of calcium ion import], in Prostate, Cell Line, Tumor (PMID 23898810)
- Calcium deficiency inhibits the reaction [Resveratrol affects positive regulation of calcium ion import], in Prostate, Cell Line, Tumor (PMID 23898810)
- Resveratrol affects positive regulation of calcium ion import, in Prostate, Cell Line, Tumor (PMID 23898810)
- Resveratrol inhibits the reaction [2,5-di-tert-butylhydroquinone affects positive regulation of calcium ion import], in Prostate, Cell Line, Tumor (PMID 23898810)
- Tetradecanoylphorbol Acetate inhibits the reaction [Resveratrol affects positive regulation of calcium ion import], in Prostate, Cell Line, Tumor (PMID 23898810)
- dorsomorphin inhibits the reaction [[Resveratrol results in increased abundance of Calcium] which affects positive regulation of cAMP-dependent protein kinase activity], in Lung, Cell Line, Tumor (PMID 23680031)
- Resveratrol affects positive regulation of cAMP-dependent protein kinase activity, in Skin, Fibroblasts, Cells, Cultured (PMID 23800064)
- [Resveratrol results in increased abundance of Calcium] which affects positive regulation of cAMP-dependent protein kinase activity, in Lung, Cell Line, Tumor (PMID 23680031)
- Resveratrol results in increased positive regulation of cAMP-mediated signaling, in Hep G2 Cells (PMID 25943029)
- Resveratrol affects positive regulation of catalase activity, in Kidney, Epithelial Cells, Cells, Cultured (PMID 24145091)
- Resveratrol affects positive regulation of cell cycle, in Adipose Tissue (PMID 23958793)
- 4-(4-fluorophenyl)-2-(4-hydroxyphenyl)-5-(4-pyridyl)imidazole promotes the reaction [Resveratrol affects positive regulation of cell death], in Lung, Cell Line, Tumor (PMID 23912706)
- 6-chloro-2,3,4,9-tetrahydro-1H-carbazole-1-carboxamide inhibits the reaction [Resveratrol affects positive regulation of cell death], in Hep G2 Cells (PMID 24064760)
- Cladribine promotes the reaction [Resveratrol results in increased positive regulation of cell death], in MCF-7 Cells (PMID 21801466)
- Decitabine promotes the reaction [Resveratrol results in increased positive regulation of cell death], in MCF-7 Cells (PMID 21801466)
- Dimethyl Sulfoxide inhibits the reaction [Resveratrol inhibits the reaction [1-Methyl-4-phenylpyridinium affects positive regulation of cell death]], in Cell Line, Tumor (PMID 23022493)
- Dimethyl Sulfoxide inhibits the reaction [Resveratrol inhibits the reaction [chloramine-T affects positive regulation of cell death]], in Cell Line, Tumor (PMID 23022493)
- Doxorubicin promotes the reaction [Resveratrol results in increased positive regulation of cell death], in Mammary Glands, Human, Cell Line, Tumor (PMID 26969377)
- ERCC1 protein affects the reaction [Resveratrol affects positive regulation of cell death], in Lung, Cell Line, Tumor (PMID 23912706)
- ESR2 protein promotes the reaction [Resveratrol analog results in increased positive regulation of cell death], in Mammary Glands, Human, Cell Line, Tumor (PMID 26970359)
- fludarabine promotes the reaction [Resveratrol results in increased positive regulation of cell death], in MCF-7 Cells (PMID 21801466)
- [methoxy poly(ethylene glycol-co-epsilon-caprolactone) co-treated with tocophersolan co-treated with Resveratrol] promotes the reaction [Doxorubicin results in increased positive regulation of cell death], in MCF-7 Cells (PMID 25392124)
- Pemetrexed promotes the reaction [Resveratrol affects positive regulation of cell death], in Lung, Cell Line, Tumor (PMID 23912706)
- Resveratrol affects positive regulation of cell death, in Liver, Cell Line, Tumor (PMID 23437203)
- Resveratrol affects positive regulation of cell death, in Hep G2 Cells (PMID 24064760)
- Resveratrol affects positive regulation of cell death, in Lung, Cell Line, Tumor (PMID 23912706)
- Resveratrol affects positive regulation of cell death, in Prostate, Cell Line, Tumor (PMID 23898810)
- Resveratrol analog results in increased positive regulation of cell death, in Mammary Glands, Human, Cell Line, Tumor (PMID 26970359)
- [Resveratrol co-treated with Oxygen deficiency] affects positive regulation of cell death, in MCF-7 Cells (PMID 23452621)
- [Resveratrol co-treated with Quercetin] affects positive regulation of cell death, in HT29 Cells (PMID 23530649)
- Resveratrol inhibits the reaction [1-Methyl-4-phenylpyridinium affects positive regulation of cell death], in Cell Line, Tumor (PMID 23022493)
- Resveratrol inhibits the reaction [chloramine-T affects positive regulation of cell death], in Cell Line, Tumor (PMID 23022493)
- Resveratrol inhibits the reaction [Hydrogen Peroxide results in increased positive regulation of cell death], in Fetus, Lung, Fibroblasts, Cell Line (PMID 21215799)
- Resveratrol inhibits the reaction [Hydrogen Peroxide results in increased positive regulation of cell death], in Neural Stem Cells, Cell Line, Tumor (PMID 21215799)
- Resveratrol inhibits the reaction [[Lipopolysaccharides co-treated with Nicotine] affects positive regulation of cell death], in Gingiva, Fibroblasts, Cell Line (PMID 23199342)
- Resveratrol inhibits the reaction [Methyl Methanesulfonate results in increased positive regulation of cell death], in Fetus, Lung, Fibroblasts, Cell Line (PMID 21215799)
- Resveratrol inhibits the reaction [Paraquat results in increased positive regulation of cell death], in Fetus, Lung, Fibroblasts, Cell Line (PMID 21215799)
- Resveratrol inhibits the reaction [Paraquat results in increased positive regulation of cell death], in Neural Stem Cells, Cell Line, Tumor (PMID 21215799)
- Resveratrol inhibits the reaction [Tetrachlorodibenzodioxin results in increased positive regulation of cell death], in Neural Stem Cells, Cell Line, Tumor (PMID 27392949)
- Resveratrol promotes the reaction [Decitabine results in increased positive regulation of cell death], in MCF-7 Cells (PMID 21801466)
- Resveratrol promotes the reaction [Doxorubicin affects positive regulation of cell death], in MCF-7 Cells (PMID 24064738)
- Resveratrol promotes the reaction [Doxorubicin results in increased positive regulation of cell death], in Mammary Glands, Human, Cell Line, Tumor (PMID 26969377)
- Resveratrol promotes the reaction [Etoposide results in increased positive regulation of cell death], in Lung, Cell Line, Tumor (PMID 26046675)
- Resveratrol promotes the reaction [fludarabine results in increased positive regulation of cell death], in MCF-7 Cells (PMID 21801466)
- Resveratrol promotes the reaction [Pemetrexed affects positive regulation of cell death], in Lung, Cell Line, Tumor (PMID 23912706)
- Resveratrol results in increased positive regulation of cell death, in Mammary Glands, Human, Cell Line, Tumor (PMID 21801466, 25242450, 26969377)
- Resveratrol results in increased positive regulation of cell death, in Keratinocytes, Cell Line (PMID 25149975)
- Resveratrol results in increased positive regulation of cell death, in Human Umbilical Vein Endothelial Cells, Cell Line, Transformed (PMID 22902249)
- Resveratrol results in increased positive regulation of cell death, in Conjunctiva, Epithelial Cells, Cell Line (PMID 26066604)
- Resveratrol results in increased positive regulation of cell death, in Cornea, Epithelial Cells, Cell Line (PMID 26066604)
- Resveratrol results in increased positive regulation of cell death, in HL-60 Cells (PMID 16158945)
- Resveratrol results in increased positive regulation of cell death, in Mouth, Epithelial Cells, Cell Line, Tumor (PMID 16158945)
- Resveratrol results in increased positive regulation of cell death, in Submandibular Gland, Cell Line, Tumor (PMID 16158945)
- Resveratrol results in increased positive regulation of cell death, in Gingiva, Fibroblasts, Cells, Cultured (PMID 16158945)
- Resveratrol results in increased positive regulation of cell death, in Dental Pulp, Cells, Cultured (PMID 16158945)
- Resveratrol results in increased positive regulation of cell death, in Periodontal Ligament, Fibroblasts, Cells, Cultured (PMID 16158945)
- SIRT1 protein affects the reaction [Resveratrol affects positive regulation of cell death], in Hep G2 Cells (PMID 24064760)
- SIRT1 protein promotes the reaction [Resveratrol results in increased positive regulation of cell death], in Mammary Glands, Human, Cell Line, Tumor (PMID 27358235)
- SOD2 protein promotes the reaction [Resveratrol inhibits the reaction [Hydrogen Peroxide results in increased positive regulation of cell death]], in Fetus, Lung, Fibroblasts, Cell Line (PMID 21215799)
- SOD2 protein promotes the reaction [Resveratrol inhibits the reaction [Paraquat results in increased positive regulation of cell death]], in Fetus, Lung, Fibroblasts, Cell Line (PMID 21215799)
- Temozolomide promotes the reaction [Resveratrol results in increased positive regulation of cell death], in Neural Stem Cells, Cell Line, Tumor (PMID 25875864)
- ZBTB7A protein inhibits the reaction [Temozolomide promotes the reaction [Resveratrol results in increased positive regulation of cell death]], in Neural Stem Cells, Cell Line, Tumor (PMID 25875864)
- [2,5,7,8-tetramethyl-2R-(4R,8R,12-trimethyltridecyl)chroman-6-yloxy acetic acid co-treated with methylselenic acid co-treated with Resveratrol] results in increased positive regulation of cell differentiation, in Mammary Glands, Human, Cell Line, Tumor (PMID 18444175)
- Resveratrol results in increased positive regulation of cell differentiation, in Neural Stem Cells, Cell Line, Tumor (PMID 12227197)
- Resveratrol results in increased positive regulation of cell differentiation, in Mammary Glands, Human, Cell Line, Tumor (PMID 18444175)
- [Doxorubicin co-treated with Resveratrol] results in decreased positive regulation of cell migration, in Mammary Glands, Human, Cell Line, Tumor (PMID 26969377)
- Resveratrol inhibits the reaction [Oxalic Acid affects positive regulation of cell migration], in Kidney, Epithelial Cells, Cells, Cultured (PMID 24145091)
- Resveratrol inhibits the reaction [Tetradecanoylphorbol Acetate results in increased positive regulation of cell migration], in Lung, Cell Line, Tumor (PMID 22696189)
- Resveratrol inhibits the reaction [Tetradecanoylphorbol Acetate results in increased positive regulation of cell migration], in HeLa Cells (PMID 22696189)
- Resveratrol inhibits the reaction [TGFB1 protein affects positive regulation of cell migration], in Pancreas, Cell Line, Tumor (PMID 23992306)
- Resveratrol results in decreased positive regulation of cell migration, in Mammary Glands, Human, Cell Line, Tumor (PMID 26969377)
- Resveratrol affects positive regulation of cell motility, in Keratinocytes, Cell Line (PMID 23463510)
- [1,2-bis(2-aminophenoxy)ethane N,N,N',N'-tetraacetic acid acetoxymethyl ester affects the metabolism of Calcium] inhibits the reaction [Resveratrol affects positive regulation of cell population proliferation], in Prostate, Cell Line, Tumor (PMID 23898810)
- 2-(2-amino-3-methoxyphenyl)-4H-1-benzopyran-4-one promotes the reaction [Resveratrol results in decreased positive regulation of cell population proliferation], in Sebaceous Glands, Epithelial Cells, Cell Line, Transformed (PMID 25672876)
- 2-(4-morpholinyl)-8-phenyl-4H-1-benzopyran-4-one promotes the reaction [Resveratrol results in decreased positive regulation of cell population proliferation], in Sebaceous Glands, Epithelial Cells, Cell Line, Transformed (PMID 25672876)
- [2,5,7,8-tetramethyl-2R-(4R,8R,12-trimethyltridecyl)chroman-6-yloxy acetic acid co-treated with methylselenic acid co-treated with Resveratrol] results in decreased positive regulation of cell population proliferation, in Mammary Glands, Human, Cell Line, Tumor (PMID 18444175)
- Doxorubicin promotes the reaction [Resveratrol results in decreased positive regulation of cell population proliferation], in Mammary Glands, Human, Cell Line, Tumor (PMID 26969377)
- Erlotinib Hydrochloride promotes the reaction [Resveratrol results in decreased positive regulation of cell population proliferation], in Lung, Cell Line, Tumor (PMID 25895606)
- ESR2 protein promotes the reaction [Resveratrol analog results in decreased positive regulation of cell population proliferation], in Mammary Glands, Human, Cell Line, Tumor (PMID 26970359)
- [Fulvestrant co-treated with Resveratrol] inhibits the reaction [bisphenol A affects positive regulation of cell population proliferation], in Ovary, Cell Line, Tumor (PMID 23810794)
- [Fulvestrant co-treated with Resveratrol] inhibits the reaction [Estradiol affects positive regulation of cell population proliferation], in Ovary, Cell Line, Tumor (PMID 23810794)
- MAP2K1 protein inhibits the reaction [[Resveratrol co-treated with Etoposide] results in decreased positive regulation of cell population proliferation], in Lung, Cell Line, Tumor (PMID 26046675)
- MAP2K2 protein inhibits the reaction [[Resveratrol co-treated with Etoposide] results in decreased positive regulation of cell population proliferation], in Lung, Cell Line, Tumor (PMID 26046675)
- pterostilbene promotes the reaction [Resveratrol results in decreased positive regulation of cell population proliferation], in Mammary Glands, Human, Cell Line, Tumor (PMID 26459286)
- Resveratrol affects positive regulation of cell population proliferation, in Prostate, Cell Line, Tumor (PMID 23898810)
- Resveratrol analog results in decreased positive regulation of cell population proliferation, in Mammary Glands, Human, Cell Line, Tumor (PMID 26138072, 26970359)
- Resveratrol analog results in decreased positive regulation of cell population proliferation, in Neuroglia, Cell Line, Tumor (PMID 26138072)
- [Resveratrol co-treated with Etoposide] results in decreased positive regulation of cell population proliferation, in Lung, Cell Line, Tumor (PMID 26046675)
- [Resveratrol co-treated with pterostilbene] promotes the reaction [afimoxifene results in decreased positive regulation of cell population proliferation], in Mammary Glands, Human, Cell Line, Tumor (PMID 27159275)
- [Resveratrol co-treated with pterostilbene] promotes the reaction [Estradiol results in increased positive regulation of cell population proliferation], in Mammary Glands, Human, Cell Line, Tumor (PMID 27159275)
- Resveratrol inhibits the reaction [bisphenol A affects positive regulation of cell population proliferation], in Ovary, Cell Line, Tumor (PMID 23810794)
- Resveratrol inhibits the reaction [Estradiol affects positive regulation of cell population proliferation], in Ovary, Cell Line, Tumor (PMID 23810794)
- Resveratrol inhibits the reaction [Glucose affects positive regulation of cell population proliferation], in Hep G2 Cells (PMID 24064760)
- Resveratrol inhibits the reaction [Hydrogen Peroxide results in decreased positive regulation of cell population proliferation], in Human Umbilical Vein Endothelial Cells (PMID 24107596)
- Resveratrol inhibits the reaction [nonylphenol affects positive regulation of cell population proliferation], in Ovary, Cell Line, Tumor (PMID 23810794)
- Resveratrol inhibits the reaction [octylphenol affects positive regulation of cell population proliferation], in Ovary, Cell Line, Tumor (PMID 23810794)
- Resveratrol inhibits the reaction [Oxygen deficiency affects positive regulation of cell population proliferation], in Pulmonary Artery, Myocytes, Smooth Muscle, Cells, Cultured (PMID 24951775)
- Resveratrol inhibits the reaction [TGFA protein results in increased positive regulation of cell population proliferation], in Epidermis, Keratinocytes, Cells, Cultured (PMID 23527233)
- Resveratrol promotes the reaction [Doxorubicin results in decreased positive regulation of cell population proliferation], in Mammary Glands, Human, Cell Line, Tumor (PMID 26969377)
- Resveratrol promotes the reaction [Erlotinib Hydrochloride results in decreased positive regulation of cell population proliferation], in Lung, Cell Line, Tumor (PMID 25895606)
- Resveratrol promotes the reaction [Etoposide results in decreased positive regulation of cell population proliferation], in Lung, Cell Line, Tumor (PMID 26046675)
- Resveratrol promotes the reaction [Mitomycin results in decreased positive regulation of cell population proliferation], in Colon, Cell Line, Tumor (PMID 25275039)
- Resveratrol promotes the reaction [pterostilbene results in decreased positive regulation of cell population proliferation], in Mammary Glands, Human, Cell Line, Tumor (PMID 26459286)
- Resveratrol results in decreased positive regulation of cell population proliferation, in Mammary Glands, Human, Cell Line, Tumor (PMID 18444175, 25242450, 26459286)
- Resveratrol results in decreased positive regulation of cell population proliferation, in Neuroglia, Cell Line, Tumor (PMID 26138072)
- Resveratrol results in decreased positive regulation of cell population proliferation, in Myeloid Progenitor Cells, Cell Line, Tumor (PMID 22406996, 25084985, 26045781)
- Resveratrol results in decreased positive regulation of cell population proliferation, in Lung, Cell Line, Tumor (PMID 25895606)
- Resveratrol results in decreased positive regulation of cell population proliferation, in Hep G2 Cells (PMID 24892721)
- Resveratrol results in decreased positive regulation of cell population proliferation, in Pancreas, Cell Line, Tumor (PMID 25190613)
- Resveratrol results in decreased positive regulation of cell population proliferation, in Neural Stem Cells, Cell Line, Tumor (PMID 12227197, 25875864)
- Resveratrol results in decreased positive regulation of cell population proliferation, in Ovary, Cell Line, Tumor (PMID 25896424)
- Resveratrol results in decreased positive regulation of cell population proliferation, in Sebaceous Glands, Epithelial Cells, Cell Line, Transformed (PMID 25672876)
- Resveratrol results in decreased positive regulation of cell population proliferation, in Fetus, Lung, Fibroblasts, Cell Line (PMID 21215799)
- Resveratrol results in decreased positive regulation of cell population proliferation, in Embryo, Mammalian, Fibroblasts, Cells, Cultured (PMID 11316812)
- SOD2 protein promotes the reaction [Resveratrol results in decreased positive regulation of cell population proliferation], in Fetus, Lung, Fibroblasts, Cell Line (PMID 21215799)
- ZBTB7A protein inhibits the reaction [Resveratrol results in decreased positive regulation of cell population proliferation], in Neural Stem Cells, Cell Line, Tumor (PMID 25875864)
- Resveratrol inhibits the reaction [ERCC6 gene mutant form results in increased positive regulation of cellular respiration], in Fibroblasts, Cell Line, Transformed (PMID 25440059)
- Resveratrol inhibits the reaction [Particulate Matter results in increased positive regulation of cellular response to oxidative stress], in Bronchi, Epithelial Cells, Cell Line (PMID 29781141)
- Resveratrol results in increased positive regulation of cellular senescence, in Neural Stem Cells, Cell Line, Tumor (PMID 25875864)
- ZBTB7A protein inhibits the reaction [Resveratrol results in increased positive regulation of cellular senescence], in Neural Stem Cells, Cell Line, Tumor (PMID 25875864)
- Resveratrol results in increased positive regulation of chondrocyte differentiation, in Bone Marrow, Mesenchymal Stem Cells, Cells, Cultured (PMID 26526931)
- Resveratrol inhibits the reaction [TGFB2 protein results in increased positive regulation of collagen biosynthetic process], in Skin, Fibroblasts, Cells, Cultured (PMID 25707573)
- Resveratrol results in decreased positive regulation of collagen biosynthetic process, in Skin, Fibroblasts, Cells, Cultured (PMID 25707573)
- SIRT1 gene mutant form inhibits the reaction [Resveratrol inhibits the reaction [TGFB2 protein results in increased positive regulation of collagen biosynthetic process]], in Skin, Fibroblasts, Cells, Cultured (PMID 25707573)
- 1-(6-((3-methoxyestra-1,3,5(10)-trien-17-yl)amino)hexyl)-1H-pyrrole-2,5-dione inhibits the reaction [Resveratrol results in increased positive regulation of cytosolic calcium ion concentration], in Mouth, Cell Line, Tumor (PMID 24925362)
- 2,5-di-tert-butylhydroquinone inhibits the reaction [Resveratrol results in increased positive regulation of cytosolic calcium ion concentration], in Mouth, Cell Line, Tumor (PMID 24925362)
- bisindolylmaleimide I inhibits the reaction [Resveratrol results in increased positive regulation of cytosolic calcium ion concentration], in Mouth, Cell Line, Tumor (PMID 24925362)
- Calcium deficiency inhibits the reaction [Resveratrol results in increased positive regulation of cytosolic calcium ion concentration], in Mouth, Cell Line, Tumor (PMID 24925362)
- Nifedipine inhibits the reaction [Resveratrol results in increased positive regulation of cytosolic calcium ion concentration], in Mouth, Cell Line, Tumor (PMID 24925362)
- Resveratrol inhibits the reaction [1-Methyl-4-phenylpyridinium promotes the reaction [Hydrogen Peroxide results in increased positive regulation of cytosolic calcium ion concentration]], in Neural Stem Cells, Cell Line, Tumor (PMID 27957685)
- Resveratrol inhibits the reaction [2,5-di-tert-butylhydroquinone results in increased positive regulation of cytosolic calcium ion concentration], in Mouth, Cell Line, Tumor (PMID 24925362)
- Resveratrol results in increased positive regulation of cytosolic calcium ion concentration, in Mouth, Cell Line, Tumor (PMID 24925362)
- 1-(6-((3-methoxyestra-1,3,5(10)-trien-17-yl)amino)hexyl)-1H-pyrrole-2,5-dione inhibits the reaction [Resveratrol results in increased positive regulation of cytosolic calcium ion concentration involved in phospholipase C-activating G protein-coupled signaling pathway], in Hepatocytes, Cell Line, Tumor (PMID 26341291)
- 2-aminoethoxydiphenyl borate inhibits the reaction [Resveratrol results in increased positive regulation of cytosolic calcium ion concentration involved in phospholipase C-activating G protein-coupled signaling pathway], in Hepatocytes, Cell Line, Tumor (PMID 26341291)
- Resveratrol results in increased positive regulation of cytosolic calcium ion concentration involved in phospholipase C-activating G protein-coupled signaling pathway, in Hepatocytes, Cell Line, Tumor (PMID 26341291)
- Resveratrol results in decreased positive regulation of DNA biosynthetic process, in Embryo, Mammalian, Fibroblasts, Cells, Cultured (PMID 11316812)
- 8-bromocyclic GMP inhibits the reaction [Resveratrol results in increased positive regulation of endothelial cell apoptotic process], in Human Umbilical Vein Endothelial Cells (PMID 25550561)
- Resveratrol affects positive regulation of endothelial cell apoptotic process, in Human Umbilical Vein Endothelial Cells (PMID 25550561)
- Resveratrol results in decreased positive regulation of endothelial cell migration, in Human Umbilical Vein Endothelial Cells (PMID 25550561)
- Resveratrol affects positive regulation of endothelial cell proliferation, in Human Umbilical Vein Endothelial Cells (PMID 25550561)
- Resveratrol inhibits the reaction [[PDGFB protein binds to PDGFB protein] which affects positive regulation of epithelial cell migration], in Retina, Epithelial Cells, Cell Line (PMID 23457620)
- Resveratrol inhibits the reaction [TGFB1 protein affects positive regulation of epithelial to mesenchymal transition], in Pancreas, Cell Line, Tumor (PMID 23992306)
- 2-(2-amino-3-methoxyphenyl)-4H-1-benzopyran-4-one inhibits the reaction [Resveratrol affects positive regulation of ERK1 and ERK2 cascade], in Ovary, Cell Line, Tumor (PMID 23495037)
- Resveratrol affects positive regulation of ERK1 and ERK2 cascade, in Ovary, Cell Line, Tumor (PMID 23495037)
- Resveratrol inhibits the reaction [Etoposide results in increased positive regulation of ERK1 and ERK2 cascade], in Lung, Cell Line, Tumor (PMID 26046675)
- Resveratrol inhibits the reaction [IGF1 protein affects positive regulation of ERK1 and ERK2 cascade], in Colon, Fibroblasts, Cell Line (PMID 24782617)
- Resveratrol results in decreased positive regulation of ERK1 and ERK2 cascade, in Lung, Cell Line, Tumor (PMID 26046675)
- SB 203580 inhibits the reaction [Resveratrol affects positive regulation of ERK1 and ERK2 cascade], in Ovary, Cell Line, Tumor (PMID 23495037)
- Resveratrol affects positive regulation of estradiol secretion, in Adrenal Glands, Cell Line, Tumor (PMID 24610083)
- Resveratrol analog affects positive regulation of estradiol secretion, in Adrenal Glands, Cell Line, Tumor (PMID 24610083)
- ATG5 protein promotes the reaction [Resveratrol results in increased positive regulation of fatty acid beta-oxidation], in Hep G2 Cells (PMID 25943029)
- ATG5 protein promotes the reaction [[Resveratrol results in increased positive regulation of fatty acid beta-oxidation] which results in increased abundance of 3-Hydroxybutyric Acid], in Hep G2 Cells (PMID 25943029)
- BECN1 protein promotes the reaction [Resveratrol results in increased positive regulation of fatty acid beta-oxidation], in Hep G2 Cells (PMID 25943029)
- BECN1 protein promotes the reaction [[Resveratrol results in increased positive regulation of fatty acid beta-oxidation] which results in increased abundance of 3-Hydroxybutyric Acid], in Hep G2 Cells (PMID 25943029)
- Resveratrol affects positive regulation of fatty acid beta-oxidation, in Hepatocytes, Cell Line (PMID 24331693)
- Resveratrol results in increased positive regulation of fatty acid beta-oxidation, in Hep G2 Cells (PMID 25943029)
- [Resveratrol results in increased positive regulation of fatty acid beta-oxidation] which results in increased abundance of 3-Hydroxybutyric Acid, in Hep G2 Cells (PMID 25943029)
- GPX4 protein promotes the reaction [Resveratrol inhibits the reaction [deoxynivalenol results in increased positive regulation of ferroptosis]], in Hep G2 Cells (PMID 37419272)
- Resveratrol inhibits the reaction [deoxynivalenol results in increased positive regulation of ferroptosis], in Hep G2 Cells (PMID 37419272)
- Resveratrol inhibits the reaction [erastin results in increased positive regulation of ferroptosis], in Hep G2 Cells (PMID 37419272)
- Resveratrol inhibits the reaction [Glucose results in increased positive regulation of ferroptosis], in Eye, Retina, Endothelial Cells, Cell Line (PMID 39719253)
- Resveratrol inhibits the reaction [RSL3 compound results in increased positive regulation of ferroptosis], in Hep G2 Cells (PMID 37419272)
